(2R)-2-hydroxy-4-oxobutanoate (cpd48133) in ModelSEED biochemistry

formula C4H5O4, charge -1, mass 117.081; SMILES O=CC[C@@H](O)C(=O)[O-]; InChIKey XJFSDAQUZXSRMY-GSVOUGTGSA-M

MetaCyc CPD-25707

Formed in:
- Acceptor + (2R)-2,4-dihydroxybutanoate <=> Donor-H2 + (2R)-2-hydroxy-4-oxobutanoate (rxn57949)
Consumed in:
- H2O + NADP + (2R)-2-hydroxy-4-oxobutanoate => NADPH + 2 H+ + L-Malate (rxn60473)